C1a-C2a:*-*:C2y-C2y; C2x-C1y:*-O1a:C1x+C2y-C1x+C2y
KEGG reaction class RC01508 (atom-type changes at the reaction centre, the different atoms and the matched atoms)

Substrate-product pairs
  alpha-Pinene / Pinocarveol
  Taxa-4(5),11(12)-diene / Taxa-4(20),11(12)-dien-5alpha-ol

Reactions
  Taxa-4(5),11(12)-diene + [Reduced NADPH---hemoprotein reductase] + Oxygen <=> Taxa-4(20),11(12)-dien-5alpha-ol + [Oxidized NADPH---hemoprotein reductase] + H2O (R06306)
  alpha-Pinene + Oxygen + 2 H+ + 2 e- <=> Pinocarveol + H2O (R06404)

Pathways
  Diterpenoid biosynthesis (rn00904)
  Pinene, camphor and geraniol degradation (rn00907)
  Metabolic pathways (rn01100)
  Biosynthesis of secondary metabolites (rn01110)

Orthologs
  taxadiene 5alpha-hydroxylase [EC:1.14.14.176] (K14039)
